2-(5-(3-chlorophenyl)-6-(4-chlorophenyl)-1-(1-(isopropylsulfonyl)-3-methylbutan-2-yl)-3-methyl-2-oxopiperidin-3-yl)acetic acid
Homo sapiens, Comparative Toxicogenomics Database, MeSH C588087

2-(5-(3-chlorophenyl)-6-(4-chlorophenyl)-1-(1-(isopropylsulfonyl)-3-methylbutan-2-yl)-3-methyl-2-oxopiperidin-3-yl)acetic acid results in decreased expression of protein:
- NES, ZEB1 (PMID 30022047)

Interactions in context:
- [TP53 protein results in increased susceptibility to 2-(5-(3-chlorophenyl)-6-(4-chlorophenyl)-1-(1-(isopropylsulfonyl)-3-methylbutan-2-yl)-3-methyl-2-oxopiperidin-3-yl)acetic acid] promotes the reaction [2-(5-(3-chlorophenyl)-6-(4-chlorophenyl)-1-(1-(isopropylsulfonyl)-3-methylbutan-2-yl)-3-methyl-2-oxopiperidin-3-yl)acetic acid results in increased expression of CDKN1A protein] (PMID 30022047)
- TP53 protein results in increased susceptibility to 2-(5-(3-chlorophenyl)-6-(4-chlorophenyl)-1-(1-(isopropylsulfonyl)-3-methylbutan-2-yl)-3-methyl-2-oxopiperidin-3-yl)acetic acid (PMID 30022047)

Effects on cell and tissue processes:
- 2-(5-(3-chlorophenyl)-6-(4-chlorophenyl)-1-(1-(isopropylsulfonyl)-3-methylbutan-2-yl)-3-methyl-2-oxopiperidin-3-yl)acetic acid results in decreased cell growth, in Brain, Cell Line, Tumor (PMID 30022047)
- 2-(5-(3-chlorophenyl)-6-(4-chlorophenyl)-1-(1-(isopropylsulfonyl)-3-methylbutan-2-yl)-3-methyl-2-oxopiperidin-3-yl)acetic acid results in decreased cell growth, in HCT116 Cells (PMID 30022047)
- 2-(5-(3-chlorophenyl)-6-(4-chlorophenyl)-1-(1-(isopropylsulfonyl)-3-methylbutan-2-yl)-3-methyl-2-oxopiperidin-3-yl)acetic acid results in decreased cell growth, in Brain, Tumor Cells, Cultured (PMID 30022047)
- TP53 protein affects the reaction [2-(5-(3-chlorophenyl)-6-(4-chlorophenyl)-1-(1-(isopropylsulfonyl)-3-methylbutan-2-yl)-3-methyl-2-oxopiperidin-3-yl)acetic acid results in decreased cell growth], in HCT116 Cells (PMID 30022047)
- [TP53 protein results in increased susceptibility to 2-(5-(3-chlorophenyl)-6-(4-chlorophenyl)-1-(1-(isopropylsulfonyl)-3-methylbutan-2-yl)-3-methyl-2-oxopiperidin-3-yl)acetic acid] promotes the reaction [2-(5-(3-chlorophenyl)-6-(4-chlorophenyl)-1-(1-(isopropylsulfonyl)-3-methylbutan-2-yl)-3-methyl-2-oxopiperidin-3-yl)acetic acid results in decreased cell growth], in Brain, Cell Line, Tumor (PMID 30022047)
- [TP53 protein results in increased susceptibility to 2-(5-(3-chlorophenyl)-6-(4-chlorophenyl)-1-(1-(isopropylsulfonyl)-3-methylbutan-2-yl)-3-methyl-2-oxopiperidin-3-yl)acetic acid] promotes the reaction [2-(5-(3-chlorophenyl)-6-(4-chlorophenyl)-1-(1-(isopropylsulfonyl)-3-methylbutan-2-yl)-3-methyl-2-oxopiperidin-3-yl)acetic acid results in decreased cell growth], in Brain, Tumor Cells, Cultured (PMID 30022047)
- [TP53 protein results in increased susceptibility to 2-(5-(3-chlorophenyl)-6-(4-chlorophenyl)-1-(1-(isopropylsulfonyl)-3-methylbutan-2-yl)-3-methyl-2-oxopiperidin-3-yl)acetic acid] which results in decreased cell growth, in HCT116 Cells (PMID 30022047)
